MIBiG BGC0003346: Variovoracin 1, Variovoracin 2, Variovoracin 3a, Variovoracin 3b and 7 more

Organism: Variovorax sp. RKNM96 (NCBI taxon 2681552)
Biosynthetic class: NRPS, Type I
Locus: CP046508.1, positions 5354123-5365809. Evidence linking the locus to the compound: Correlation of genomic and metabolomic data [doi:10.1039/D6RA00033A]; Enzymatic assays [doi:10.1039/D6RA00033A]
Annotation: completeness unknown, quality questionable.

Compounds
Variovoracin 1: C51H94N2O17, 1006.6552 Da; SMILES CCCCCCC[C@@H](OC(C[C@@H](CCCCCCC)O[C@@H]1O[C@@H](C)[C@H](O)[C@@H](O[C@@H]2O[C@@H](C)[C@H](O)[C@@H](O)[C@H]2O)[C@H]1O)=O)CC(O[C@H](CCCCCCC)CC(N[C@@H](CO)C(N[C@@H](CC(C)C)CO)=O)=O)=O; bioactivity: Cytotoxicity (tested, not observed); structure evidence: NMR [doi:10.1039/D6RA00033A]; Other (Genomic Analysis) [doi:10.1039/D6RA00033A]
Variovoracin 2: C53H96N2O18, 1048.6658 Da; SMILES CCCCCCC[C@@H](OC(C[C@@H](CCCCCCC)O[C@@H]1O[C@@H](C)[C@H](O)[C@@H](O[C@@H]2O[C@@H](C)[C@H](O)[C@@H](OC(C)=O)[C@H]2O)[C@H]1O)=O)CC(O[C@H](CCCCCCC)CC(N[C@@H](CO)C(N[C@@H](CC(C)C)CO)=O)=O)=O; bioactivity: Cytotoxicity (tested, not observed); structure evidence: NMR [doi:10.1039/D6RA00033A]
Variovoracin 3a: C49H90N2O17, 978.6239 Da; SMILES CCCCCCC[C@@H](OC(C[C@@H](CCCCC)O[C@@H]1O[C@@H](C)[C@H](O)[C@@H](O[C@@H]2O[C@@H](C)[C@H](O)[C@@H](O)[C@H]2O)[C@H]1O)=O)CC(O[C@H](CCCCCCC)CC(N[C@@H](CO)C(N[C@@H](CC(C)C)CO)=O)=O)=O; structure evidence: NMR [doi:10.1039/D6RA00033A]
Variovoracin 3b: C49H90N2O17, 978.6239 Da; SMILES CCCCC[C@@H](OC(C[C@@H](CCCCCCC)O[C@@H]1O[C@@H](C)[C@H](O)[C@@H](O[C@@H]2O[C@@H](C)[C@H](O)[C@@H](O)[C@H]2O)[C@H]1O)=O)CC(O[C@H](CCCCCCC)CC(N[C@@H](CO)C(N[C@@H](CC(C)C)CO)=O)=O)=O; structure evidence: NMR [doi:10.1039/D6RA00033A]
Variovoracin 3c: C49H90N2O17, 978.6239 Da; SMILES O=C(O[C@H](CCCCCCC)CC(O[C@H](CCCCC)CC(N[C@@H](CO)C(N[C@@H](CC(C)C)CO)=O)=O)=O)C[C@@H](CCCCCCC)O[C@@H]1O[C@@H](C)[C@H](O)[C@@H](O[C@@H]2O[C@@H](C)[C@H](O)[C@@H](O)[C@H]2O)[C@H]1O; structure evidence: NMR [doi:10.1039/D6RA00033A]
Variovoracin 4a: C51H92N2O18, 1020.6345 Da; SMILES O=C(O[C@H](CCCCCCC)CC(O[C@H](CCCCCCC)CC(N[C@@H](CO)C(N[C@@H](CC(C)C)CO)=O)=O)=O)C[C@@H](CCCCC)O[C@@H]1O[C@@H](C)[C@H](O)[C@@H](O[C@@H]2O[C@@H](C)[C@H](O)[C@@H](OC(C)=O)[C@H]2O)[C@H]1O; structure evidence: NMR [doi:10.1039/D6RA00033A]
Variovoracin 4b: C51H92N2O18, 1020.6345 Da; SMILES CCCCC[C@@H](OC(C[C@@H](CCCCCCC)O[C@@H]1O[C@@H](C)[C@H](O)[C@@H](O[C@@H]2O[C@@H](C)[C@H](O)[C@@H](OC(C)=O)[C@H]2O)[C@H]1O)=O)CC(O[C@H](CCCCCCC)CC(N[C@@H](CO)C(N[C@@H](CC(C)C)CO)=O)=O)=O; structure evidence: NMR [doi:10.1039/D6RA00033A]
Variovoracin 4c: C51H92N2O18, 1020.6345 Da; SMILES O=C(O[C@H](CCCCCCC)CC(O[C@H](CCCCC)CC(N[C@@H](CO)C(N[C@@H](CC(C)C)CO)=O)=O)=O)C[C@@H](CCCCCCC)O[C@@H]1O[C@@H](C)[C@H](O)[C@@H](O[C@@H]2O[C@@H](C)[C@H](O)[C@@H](OC(C)=O)[C@H]2O)[C@H]1O; structure evidence: NMR [doi:10.1039/D6RA00033A]
Variovoracin 5a: C55H100N2O18, 1076.6971 Da; SMILES O=C(O[C@H](CCCCCCC)CC(O[C@H](CCCCCCC)CC(N[C@@H](CO)C(N[C@@H](CC(C)C)CO)=O)=O)=O)C[C@@H](CCCCCCCCC)O[C@@H]1O[C@@H](C)[C@H](O)[C@@H](O[C@@H]2O[C@@H](C)[C@H](O)[C@@H](OC(C)=O)[C@H]2O)[C@H]1O; structure evidence: NMR [doi:10.1039/D6RA00033A]
Variovoracin 5b: C55H100N2O18, 1076.6971 Da; SMILES O=C(O[C@H](CCCCCCCCC)CC(O[C@H](CCCCCCC)CC(N[C@@H](CO)C(N[C@@H](CC(C)C)CO)=O)=O)=O)C[C@@H](CCCCCCC)O[C@@H]1O[C@@H](C)[C@H](O)[C@@H](O[C@@H]2O[C@@H](C)[C@H](O)[C@@H](OC(C)=O)[C@H]2O)[C@H]1O; structure evidence: NMR [doi:10.1039/D6RA00033A]
Variovoracin 5c: C55H100N2O18, 1076.6971 Da; SMILES O=C(O[C@H](CCCCCCC)CC(O[C@H](CCCCCCCCC)CC(N[C@@H](CO)C(N[C@@H](CC(C)C)CO)=O)=O)=O)C[C@@H](CCCCCCC)O[C@@H]1O[C@@H](C)[C@H](O)[C@@H](O[C@@H]2O[C@@H](C)[C@H](O)[C@@H](OC(C)=O)[C@H]2O)[C@H]1O; structure evidence: NMR [doi:10.1039/D6RA00033A]

References: doi:10.1039/D6RA00033A